Pathway figure: IL-17 and IL-17 receptor family
Paper: Chronic mucocutaneous candidiasis disease associated with inborn errors of IL-17 immunity. Satoshi Okada, et al. Clin Transl Immunology. 2016 Dec;5(12):e114. PMC5192062, Figure 2
Candidate Homo sapiens genes, from OCR of the figure and alias matching: IL25, IL17RB, IL17RC, IL17RE, TRAF6, EBP

Caption: IL-17 and IL-17 receptor family. The IL-17 cytokine family consists of six members (IL-17A, IL-17B, IL-17C, IL-17D, IL-17E and IL-17F), whereas the IL-17R family consists of five members (IL-17RA, IL-17RB, IL-17RC, IL-17RD and IL-17RE). IL-17 cytokines form disulfide-linked homodimers, whereas IL-17A and IL-17F can form heterodimers. Functional receptors for IL-17 family cytokines are thought to consist of homodimers or heterodimers. Upon stimulation, ACT1 is recruited to IL-17RA, IL-17RB and/or IL-17RC (and probably IL-17RE) by homotypic dimerization of two SEFIR domains, and activates the nuclear factor-κB (NFκB), mitogen-activated protein (MAP) kinase and CCAAT enhancer-binding protein (C/EBP) signaling pathways. In this pathway, mutations in four genes (IL17F, IL17RA, IL-17RC and TRAF3IP2/ACT1) have been identified in patients with CMCD. These mutations are directly related to IL-17A/F-induced, IL-17RA/RC-mediated signaling, and mutations in IL17RA and TRAF3IP2 also affect IL-17E-induced, IL-17RA/IL-17RB-mediated signaling. Thus, effective host mucocutaneous immunity against Candida in humans is critically dependent on functional and effective IL-17A/F-induced, IL-17RA/C-mediated signaling. Magenta: CMCD-related molecules.
